alniditan
Rattus norvegicus, Comparative Toxicogenomics Database, MeSH C100822

Alniditan binds to protein:
- Htr1b (PMID 11888550)
